Organism: Homo sapiens
Source: DisGeNet, disease

Members (5):
ERCC2, GJB3, GJB4, KRT1, KRT10

Category: Hyperkeratosis, Epidermolytic